Metabolic adaptation and maladaptation in adipose tissue
Metabolic adaptation and maladaptation in adipose tissue. Edward T. Chouchani, et al. Nat Metab. ;1(2):189-200. PMC6941795, F2

a, UCP1-dependent thermogenesis in brown and beige adipocytes involves active free fatty acid and glucose oxidation. In response to thermogenic stimuli, such as norepinephrine, adenosine, acetylcholine, or NP, the intracellular cAMP or cGMP level is elevated, which triggers PKA or PKG signalling, respectively. p38MAPK (p38) phosphorylates transcriptional regulators, including PGC1a and ATF2, and promote the expression of BAT-specific thermogenic genes (Ucp1, Cidea, and Dio2) and mitochondrial biogenesis. Free fatty acid and glucose are actively imported from the circulation through CD36 and glucose transporter 1 or 4 (Glut1/4), respectively, and are oxidized in the mitochondria for UCP1-dependent thermogenesis. UCP1 activity is inhibited by purine nucleotides, while long-chain free fatty acids bind to UCP1 and stimulate proton uncoupling. b, UCP1-independent thermogenesis in beige adipocytes involves Ca2+ cycling through the SERCA2b–RyR2 pathway in the sarco/endoplasmic reticulum and subsequent activation of PDH in the mitochondria. In the mitochondria, creatine substrate cycling also generates heat independently of UCP1. Both pathways require active ATP synthesis in the mitochondria (ATP-dependent thermogenesis) and glucose oxidation. FA, fatty acid; P, phosphorylation; Pi, inorganic phosphate.

Possible Homo sapiens genes, matched automatically to the figure's text: AR, UCP1, CD36, PRDM16, DIO2, CIDEA, ATF2, RYR2, MCU
Possible Mus musculus genes, matched automatically to the figure's text: Ar, fa, Ucp1, hf, Cd36, Prdm16, Dio2, Cidea, Atf2, Ryr2, Mcu
